Neuroinflammatory response enabled by nde1 Drer
GO-CAM causal activity model. Organism: Danio rerio.

Activities:
1. activity of nde1 [mutant phenotype: PMID 35243238]
   is causally upstream of or within neuroinflammatory response [mutant phenotype: PMID 35243238]

2. activity of nde1 [mutant phenotype: PMID 35243238]
   is causally upstream of or within swimming behavior [mutant phenotype: PMID 35243238]

3. activity of nde1 [mutant phenotype: PMID 35243238]
   is causally upstream of or within social behavior [mutant phenotype: PMID 35243238]

Gene products: nde1